MNXR206535: reaction in the MetaNetX namespace

Reaction: 5-(S-L-cysteinyl)-dopaquinone + 3,4-dihydro-1,4-benzothiazine-3-carboxylate + H(+) = 1,4-Benzothiazine-O-quinonimine + 5-S-Cysteinyldopa
Mass and charge balanced.

The same reaction in each source database:
- VMH RE2027C: 5-S-cysteinyldopa + 1,4-benzothiazine-o-quinonimine => 5-(S-L-cysteinyl)-dopaquinone + 3,4-dihydro-1,4-benzothiazine-3-carboxylate
